Compound: Leflunomide
KEGG compound C07905

## Properties
* Formula: C12H9F3N2O2
* Exact mass: 270.0616
* Mol weight: 270.21

## Comment
* Same as: D00749

## Cross-references
* CAS: 75706-12-6
* PubChem: 10107
* ChEBI: 6402
* NIKKAJI: J227.599F
